emc3 (ZFIN:ZDB-GENE-040426-2904)
GO-CAM causal activity model. Organism: Danio rerio.

Annotated activities:
- emc3 acts causally upstream of or within retina development in camera-type eye [PMID 9151740]
- emc3 acts causally upstream of or within photoreceptor cell maintenance [PMID 9151740]
Other statements:
- emc3 (located in Golgi apparatus) [PMID 15716502]
- emc3 (located in trans-Golgi network transport vesicle) [PMID 15716502]